Cholesterol metabolism in Mycobacterium tuberculosis (strain ATCC 25618 / H37Rv)

Class: Steroid metabolism

Member: Medium/long-chain-fatty-acid--CoA/3-oxocholest-4-en-26-oate--CoA ligase, gene fadD19 (Rv3515c), UniProt P9WQ51, EC 6.2.1.2, 6.2.1.3, 6.2.1.42
  a medium-chain fatty acid + ATP + CoA => a medium-chain fatty acyl-CoA + AMP + diphosphate [RHEA:48340] PMID:15042094, PMID:15984864, PMID:19182784
  a long-chain fatty acid + ATP + CoA => a long-chain fatty acyl-CoA + AMP + diphosphate [RHEA:15421] PMID:15984864, PMID:19182784
  (25S)-3-oxocholest-4-en-26-oate + ATP + CoA => (25S)-3-oxocholest-4-en-26-oyl-CoA + AMP + diphosphate [RHEA:29291] PMID:24244004
  hexanoate + ATP + CoA => hexanoyl-CoA + AMP + diphosphate [RHEA:43740] PMID:15984864, PMID:19182784
  octanoate + ATP + CoA => octanoyl-CoA + AMP + diphosphate [RHEA:33631] PMID:15984864
  decanoate + ATP + CoA => decanoyl-CoA + AMP + diphosphate [RHEA:33627] PMID:15984864
  dodecanoate + ATP + CoA => dodecanoyl-CoA + AMP + diphosphate [RHEA:33623] PMID:15042094, PMID:15984864, PMID:19182784
  tetradecanoate + ATP + CoA => tetradecanoyl-CoA + AMP + diphosphate [RHEA:33619] PMID:15984864
  hexadecanoate + ATP + CoA => hexadecanoyl-CoA + AMP + diphosphate [RHEA:30751] PMID:15984864, PMID:19182784
  octadecanoate + ATP + CoA => octadecanoyl-CoA + AMP + diphosphate [RHEA:33615] PMID:15984864
  3-hydroxytetradecanoate + ATP + CoA => 3-hydroxytetradecanoyl-CoA + AMP + diphosphate [RHEA:44212] PMID:15984864
  12-hydroxyoctadecanoate + ATP + CoA => 12-hydroxyoctadecanoyl-CoA + AMP + diphosphate [RHEA:44216] PMID:15984864
  15-hydroxypentadecanoate + ATP + CoA => 15-hydroxypentadecanoyl-CoA + AMP + diphosphate [RHEA:44220] PMID:15984864
  16-hydroxyhexadecanoate + ATP + CoA => 16-hydroxyhexadecanoyl-CoA + AMP + diphosphate [RHEA:44224] PMID:15984864
  2-methylhexadecanoate + ATP + CoA => 2-methylhexadecanoyl-CoA + AMP + diphosphate [RHEA:44192] PMID:15984864
  3-methylundecanoate + ATP + CoA => 3-methylundecanoyl-CoA + AMP + diphosphate [RHEA:44196] PMID:15984864
  12-methyltridecanoate + ATP + CoA => 12-methyltridecanoyl-CoA + AMP + diphosphate [RHEA:44208] PMID:15984864
  12-methyloctadecanoate + ATP + CoA => 12-methyloctadecanoyl-CoA + AMP + diphosphate [RHEA:44200] PMID:15984864
  (25S)-3beta-hydroxy-5-cholestenoate + ATP + CoA => (25S)-3beta-hydroxy-5-cholestenoyl-CoA + AMP + diphosphate [RHEA:43880] PMID:24244004
  Function: Catalyzes the activation of medium/long-chain fatty acids as acyl-coenzyme A (acyl-CoA), which are then transferred to the multifunctional polyketide synthase (PKS) type III for further chain extension (PubMed:15042094, PubMed:15984864, PubMed:19182784). Also involved in the degradation of cholesterol via the degradation of the side chains of C-24 branched-chain sterols. Catalyzes the ATP-dependent CoA thioesterification of the sterol 3-oxocholest-4-en-26-oate to yield 3-oxocholest-4-en-26-oyl-CoA. It can also use 3beta-hydroxy-5-cholesten-26-oate (PubMed:24244004).
  Evidence for the pathway: curator inference (PMID:24244004)
Member: Iron-dependent extradiol dioxygenase, gene hsaC (Rv3568c), UniProt P9WNW7, EC 1.13.11.25
  3,4-dihydroxy-9,10-secoandrosta-1,3,5(10)-triene-9,17-dione + O2 = (1E,2Z)-3-hydroxy-5,9,17-trioxo-4,5:9,10-disecoandrosta-1(10),2-dien-4-oate + H(+) [RHEA:21352] PMID:17264217
  Cofactors: Fe(2+)
  Function: Catalyzes the meta-cleavage of 3,4-dihydroxy-9,10-seconandrost-1,3,5(10)-triene-9,17-dione (3,4-DHSA) to produce 4,5-9,10-diseco-3-hydroxy-5,9,17-trioxoandrosta-1(10),2-diene-4-oic acid (4,9-DSHA).
Member: HTH-type transcriptional regulator PrpR, gene prpR (Rv1129c), UniProt O06581
  Function: Plays a key role in regulating expression of enzymes involved in the catabolism of short chain fatty acids (SCFA) via both the glyoxylate (acetyl degradation route) and the methylcitrate cycle (propionate degradation route) (PubMed:22916289, PubMed:24705740). Required for intracellular growth in macrophages and for the assimilation of cholesterol-derived propionate (PubMed:22365605). PrpR acts as a transcriptional activator of prpDC and icl genes when propionate is the main carbon source, and as a ramB repressor (PubMed:22916289). During growth on propionate, PrpR also acts as a transcriptional repressor of dnaA, which encodes the DnaA initiator protein responsible for initiating chromosomal replication (PubMed:24705740). It is possibly involved in the regulation of genes responsible for controlling cholesterol utilization (PubMed:22365605).
  Evidence for the pathway: curator inference (PMID:22365605, PMID:22916289)
